Chang2011_MetabolicNetworkReconstruction_ChlamydomonasReinhardtii (BioModels MODEL1106200000): Transport, mitochondria
Organism: Chlamydomonas reinhardtii
113 reactions and 60 genes.

1. 1-Aminocyclopropane-1-carboxylate transport, mitochondria
   1-Aminocyclopropane-1-carboxylate [cytosol] <=> 1-Aminocyclopropane-1-carboxylate [mitochondria]

2. 2,3-Dihydroxy-3-methylbutanoate transport, mitochondria
   (R)-2,3-Dihydroxy-3-methylbutanoate [cytosol] <=> (R)-2,3-Dihydroxy-3-methylbutanoate [mitochondria]

3. 2-Dehydropantoate transport, mitochondria
   2-Dehydropantoate [cytosol] <=> 2-Dehydropantoate [mitochondria]

4. glycerate transport, mitochondria
   D-Glycerate 2-phosphate [cytosol] <=> D-Glycerate 2-phosphate [mitochondria]

5. 3-(4-hydroxyphenyl)pyruvate mitochondrial transport via proton symport
   3-(4-Hydroxyphenyl)pyruvate [cytosol] + H+ [cytosol] <=> 3-(4-Hydroxyphenyl)pyruvate [mitochondria] + H+ [mitochondria]

6. 3-Methyl-2-oxopentanoate transport, diffusion, mitochondria
   (S)-3-Methyl-2-oxopentanoate [cytosol] <=> (S)-3-Methyl-2-oxopentanoate [mitochondria]

7. 4-aminobutanoate transport via diffusion, mitochondria
   4-Aminobutanoate [cytosol] <=> 4-Aminobutanoate [mitochondria]

8. Gamma-aminobutyric acid permease, mitochondrial
   4-Aminobutanoate [cytosol] + H+ [cytosol] => 4-Aminobutanoate [mitochondria] + H+ [mitochondria]
   Genes: CRv4_Au5.s4.g11803.t1

9. 4-Methyl-2-oxopentanoate transport via diffusion, mitochondria
   4-Methyl-2-oxopentanoate [cytosol] <=> 4-Methyl-2-oxopentanoate [mitochondria]

10. 5-Formyltetrahydrofolate uptake carrier, mitochondria
   5-Formyltetrahydrofolate [cytosol] + H+ [cytosol] <=> 5-Formyltetrahydrofolate [mitochondria] + H+ [mitochondria]
   Genes: CRv4_Au5.s1.g1126.t1

11. 5-Methylthioadenosine transport via diffusion, mitochondria
   5-Methylthioadenosine [cytosol] <=> 5-Methylthioadenosine [mitochondria]

12. Acetoacetate transport via diffusion, mitochondria
   Acetoacetate [cytosol] <=> Acetoacetate [mitochondria]

13. Acetyl-CoA:CoA antiporter, mitochondrial
   Acetyl-CoA [cytosol] + CoA [mitochondria] <=> Acetyl-CoA [mitochondria] + CoA [cytosol]
   Genes: CRv4_Au5.s7.g14228.t1

14. efflux pump for O-acetylserine, mitochondria
   O-Acetyl-L-serine [mitochondria] => O-Acetyl-L-serine [cytosol]
   Genes: CRv4_Au5.s12.g3233.t1

15. acetate transport, mitochondrial
   Acetate [cytosol] <=> Acetate [mitochondria]

16. Equilibrative nucleoside transporter, mitochondrial
   Adenosine [cytosol] <=> Adenosine [mitochondria]
   Genes: CRv4_Au5.s1.g2400.t1

17. beta-alanine transport, mitochondria
   beta-Alanine [cytosol] <=> beta-Alanine [mitochondria]

18. Neutral amino acid transporter (ala-L), mitochondrial
   L-Alanine [cytosol] + Sodium [cytosol] <=> L-Alanine [mitochondria] + Sodium [mitochondria]
   Genes: CRv4_Au5.s2.g9042.t1

19. Amino acid transporter (ala-L), mitochondrial
   L-Alanine [cytosol] + H+ [cytosol] <=> L-Alanine [mitochondria] + H+ [mitochondria]
   Genes: CRv4_Au5.s1.g1788.t1 or CRv4_Au5.s7.g14019.t1

20. Allantoin permease, mitochondrial
   Allantoin [cytosol] + H+ [cytosol] <=> Allantoin [mitochondria] + 2 H+ [mitochondria]
   Genes: CRv4_Au5.s2.g9288.t1

21. allantoate transport via diffusion, mitochondria
   Allantoate [cytosol] <=> Allantoate [mitochondria]

22. S-Adenosylmethioninamine transport via diffusion, mitochondria
   S-Adenosylmethioninamine [cytosol] <=> S-Adenosylmethioninamine [mitochondria]

23. S-Adenosyl-L-methionine reversible transport, mitochondrial
   S-Adenosyl-L-homocysteine [cytosol] + S-Adenosyl-L-methionine [mitochondria] <=> S-Adenosyl-L-homocysteine [mitochondria] + S-Adenosyl-L-methionine [cytosol]
   Genes: CRv4_Au5.s6.g13125.t1

24. Asparagine/Na+ symporter, mitochondrial
   L-Asparagine [cytosol] + Sodium [cytosol] <=> L-Asparagine [mitochondria] + H+ [mitochondria] + Sodium [mitochondria]
   Genes: CRv4_Au5.s2.g9042.t1

25. Asparagine/H+ symporter, mitochondrial
   L-Asparagine [cytosol] + H+ [cytosol] <=> L-Asparagine [mitochondria] + 2 H+ [mitochondria]
   Genes: CRv4_Au5.s13.g4507.t1

26. Aspartate:Na+ symporter, mitochondrial
   L-Aspartate [cytosol] + Sodium [cytosol] <=> L-Aspartate [mitochondria] + Sodium [mitochondria]
   Genes: CRv4_Au5.s10.g767.t1

27. Amino acid transporter (asp-L), mitochondrial
   L-Aspartate [cytosol] + H+ [cytosol] <=> L-Aspartate [mitochondria] + H+ [mitochondria]
   Genes: CRv4_Au5.s6.g12686.t1

28. ADP/ATP transporter, mitochondrial
   ADP [mitochondria] + ATP [cytosol] + 3 H+ [mitochondria] => ADP [cytosol] + ATP [mitochondria] + 3 H+ [cytosol]
   Genes: CRv4_Au5.s6.g13541.t1 or CRv4_Au5.s9.g15209.t1 or CRv4_Au5.s9.g15368.t1

29. citrulline transport via diffusion, mitochondria
   L-Citrulline [cytosol] <=> L-Citrulline [mitochondria]

30. CO2 transport, mitochondrial
   CO2 [cytosol] <=> CO2 [mitochondria]

31. CoA transporter
   CoA [cytosol] <=> CoA [mitochondria]

32. Deoxynucleotide carrier (datp), mitochondrial
   dADP [cytosol] + dATP [mitochondria] <=> dADP [mitochondria] + dATP [cytosol]
   Genes: CRv4_Au5.s19.g8092.t1

33. Deoxynucleotide carrier (dctp), mitochondrial
   dCDP [cytosol] + dCTP [mitochondria] <=> dCDP [mitochondria] + dCTP [cytosol]
   Genes: CRv4_Au5.s19.g8092.t1

34. Deoxynucleotide carrier (dgtp), mitochondrial
   dGDP [cytosol] + dGTP [mitochondria] <=> dGDP [mitochondria] + dGTP [cytosol] + H+ [mitochondria]
   Genes: CRv4_Au5.s19.g8092.t1

35. (S)-Dihydroorotate transport via diffusion, mitochondria
   (S)-Dihydroorotate [cytosol] <=> (S)-Dihydroorotate [mitochondria] + H+ [mitochondria]

36. D-lactate transport, mitochondrial
   H+ [cytosol] + D-Lactate [cytosol] <=> H+ [mitochondria] + D-Lactate [mitochondria]

37. Deoxynucleotide carrier (dttp), mitochondrial
   dTDP [cytosol] + dTTP [mitochondria] <=> dTDP [mitochondria] + dTTP [cytosol]
   Genes: CRv4_Au5.s19.g8092.t1

38. ethanol transport to mitochondria (diffusion)
   Ethanol [cytosol] <=> Ethanol [mitochondria]

39. butanoyl-CoA transport (mitochondria)
   Butanoyl-CoA [cytosol] <=> Butanoyl-CoA [mitochondria]

40. FADH2 transport, mitochondria
   FADH2 [cytosol] <=> FADH2 [mitochondria]

41. FAD transport by free diffusion, mitochondria
   FAD [cytosol] <=> FAD [mitochondria]

42. formate transport out via proton symport, mitochondrial
   Formate [mitochondria] + H+ [mitochondria] => Formate [cytosol] + H+ [cytosol]
   Genes: CRv4_Au5.s1.g1213.t1 or CRv4_Au5.s3.g11354.t1 or CRv4_Au5.s7.g14150.t1

43. farnesyl pyrophosphate transport, mitochondria
   trans,trans-Farnesyl diphosphate [cytosol] <=> trans,trans-Farnesyl diphosphate [mitochondria]

44. Vacuolar amino acid transporter (gln-L), mitochondrial
   L-Glutamine [cytosol] + H+ [cytosol] => L-Glutamine [mitochondria] + H+ [mitochondria]
   Genes: CRv4_Au5.s13.g4507.t1

45. glycolate transport, mitochondria
   Glycolate [cytosol] <=> Glycolate [mitochondria]

46. Neutral amino acid transporter (gly), mitochondrial
   Glycine [cytosol] + Sodium [cytosol] <=> Glycine [mitochondria] + Sodium [mitochondria]
   Genes: CRv4_Au5.s2.g9042.t1

47. Amino acid transporter (gly), mitochondrial
   Glycine [cytosol] + H+ [cytosol] <=> Glycine [mitochondria] + H+ [mitochondria]
   Genes: CRv4_Au5.s1.g1788.t1 or CRv4_Au5.s7.g14019.t1

48. GMP transport, mitochondria
   GMP [cytosol] <=> GMP [mitochondria] + H+ [mitochondria]

49. hydrogen peroxide transport via diffusion, mitochondria
   Hydrogen peroxide [cytosol] <=> Hydrogen peroxide [mitochondria]

50. H2O transport, mitochondrial
   H2O [cytosol] <=> H2O [mitochondria]
   Genes: CRv4_Au5.s12.g4049.t1 or CRv4_Au5.s17.g7269.t1

51. hydrogen transport, mitochondria
   H2 [cytosol] <=> H2 [mitochondria]

52. hco3 transport, mitochondria
   H+ [cytosol] + Bicarbonate [cytosol] => H+ [mitochondria] + Bicarbonate [mitochondria]

53. homocysteine transport, mitochondria
   L-Homocysteine [cytosol] <=> L-Homocysteine [mitochondria]

54. Hydroxymethylglutaryl-CoA reversible mitochondrial transport
   Hydroxymethylglutaryl-CoA [cytosol] <=> Hydroxymethylglutaryl-CoA [mitochondria]

55. Vacuolar amino acid transporter (ile-L), mitochondrial
   H+ [cytosol] + L-Isoleucine [cytosol] <=> H+ [mitochondria] + L-Isoleucine [mitochondria]
   Genes: CRv4_Au5.s13.g4507.t1

56. Vacuolar amino acid transporter (leu-L), mitochondrial
   H+ [cytosol] + L-Leucine [cytosol] <=> H+ [mitochondria] + L-Leucine [mitochondria]
   Genes: CRv4_Au5.s13.g4507.t1

57. 5,10-Methenyltetrahydrofolate uptake carrier, mitochondria
   H+ [cytosol] + 5,10-Methenyltetrahydrofolate [cytosol] <=> H+ [mitochondria] + 5,10-Methenyltetrahydrofolate [mitochondria]
   Genes: CRv4_Au5.s1.g1126.t1

58. methionine transport, mitochondria
   L-Methionine [cytosol] <=> L-Methionine [mitochondria]

59. 5,10-Methylenetetrahydrofolate uptake carrier, mitochondria
   H+ [cytosol] + 5,10-Methylenetetrahydrofolate [cytosol] <=> H+ [mitochondria] + 5,10-Methylenetetrahydrofolate [mitochondria]
   Genes: CRv4_Au5.s1.g1126.t1

60. Na+-translocating F-type ATPase, mitochondrial, EC 3.6.3.15, 3.6.3.7
   ATP [mitochondria] + H2O [mitochondria] + Sodium [mitochondria] => ADP [mitochondria] + H+ [mitochondria] + Sodium [cytosol] + Phosphate [mitochondria]
   Genes: (CRv4_Au5.s17.g7007.t1 and CRv4_Au5.s10.g33.t1) or (CRv4_Au5.s17.g7007.t1 and CRv4_Au5.s2.g9136.t1)

61. Na+/H+ antiporter, mitochondrial
   H+ [mitochondria] + Sodium [cytosol] <=> H+ [cytosol] + Sodium [mitochondria]
   Genes: CRv4_Au5.s16.g6479.t1 or CRv4_Au5.s2.g9429.t1

62. Voltage-sensitive Na+ channel, mitochondrial
   Sodium [cytosol] <=> Sodium [mitochondria]
   Genes: CRv4_Au5.s16.g6362.t1

63. nadh transport, mitochondrial
   NADH [cytosol] => NADH [mitochondria]

64. nad transport, mitochondrial
   NAD+ [cytosol] <=> NAD+ [mitochondria]

65. ammonia transport, mitochondria
   H+ [cytosol] + Ammonium [cytosol] <=> H+ [mitochondria] + Ammonium [mitochondria]

66. O2 transport (diffusion)
   O2 [cytosol] <=> O2 [mitochondria]

67. Dicarboxylate/tricarboxylate carrier (oaa:icit), mitochondrial
   Isocitrate [mitochondria] + Oxaloacetate [cytosol] <=> Isocitrate [cytosol] + Oxaloacetate [mitochondria]
   Genes: CRv4_Au5.s16.g6506.t1

68. Dicarboxylate/tricarboxylate carrier (akg:icit), mitochondrial
   2-Oxoglutarate [cytosol] + Isocitrate [mitochondria] <=> 2-Oxoglutarate [mitochondria] + Isocitrate [cytosol]
   Genes: CRv4_Au5.s16.g6506.t1

69. 2-oxoglutarate transport to mitochondriat by sodium-ion symport
   2-Oxoglutarate [cytosol] + Sodium [cytosol] <=> 2-Oxoglutarate [mitochondria] + Sodium [mitochondria]

70. Dicarboxylate/tricarboxylate carrier (akg:cit), mitochondrial
   2-Oxoglutarate [cytosol] + Citrate [mitochondria] <=> 2-Oxoglutarate [mitochondria] + Citrate [cytosol]
   Genes: CRv4_Au5.s16.g6506.t1

71. Dicarboxylate/tricarboxylate carrier (mal:akg), mitochondrial
   2-Oxoglutarate [mitochondria] + L-Malate [cytosol] <=> 2-Oxoglutarate [cytosol] + L-Malate [mitochondria]
   Genes: CRv4_Au5.s16.g6506.t1

72. Dicarboxylate/tricarboxylate carrier (oaa:akg), mitochondrial
   2-Oxoglutarate [mitochondria] + Oxaloacetate [cytosol] <=> 2-Oxoglutarate [cytosol] + Oxaloacetate [mitochondria]
   Genes: CRv4_Au5.s16.g6506.t1

73. Dicarboxylate/tricarboxylate carrier (mal:oaa), mitochondrial
   L-Malate [mitochondria] + Oxaloacetate [cytosol] <=> L-Malate [cytosol] + Oxaloacetate [mitochondria]
   Genes: CRv4_Au5.s16.g6506.t1

74. dicarboxylate transport, mitochondrial
   L-Malate [cytosol] + Succinate [mitochondria] <=> L-Malate [mitochondria] + Succinate [cytosol]

75. L-malate transport to mitochondria by sodium-ion symport
   L-Malate [cytosol] + Sodium [cytosol] <=> L-Malate [mitochondria] + Sodium [mitochondria]

76. Dicarboxylate/tricarboxylate carrier (mal:cit), mitochondrial
   Citrate [mitochondria] + L-Malate [cytosol] <=> Citrate [cytosol] + L-Malate [mitochondria]
   Genes: CRv4_Au5.s16.g6506.t1

77. Dicarboxylate/tricarboxylate carrier (cit:icit), mitochondrial
   Citrate [cytosol] + Isocitrate [mitochondria] <=> Citrate [mitochondria] + Isocitrate [cytosol]
   Genes: CRv4_Au5.s16.g6506.t1

78. Dicarboxylate/tricarboxylate carrier (oaa:cit), mitochondrial
   Citrate [mitochondria] + Oxaloacetate [cytosol] <=> Citrate [cytosol] + Oxaloacetate [mitochondria]
   Genes: CRv4_Au5.s16.g6506.t1

79. Dicarboxylate/tricarboxylate carrier (mal:icit), mitochondrial
   Isocitrate [mitochondria] + L-Malate [cytosol] <=> Isocitrate [cytosol] + L-Malate [mitochondria]
   Genes: CRv4_Au5.s16.g6506.t1

80. Succinate/fumarate antiporter, mitochondrial
   Fumarate [mitochondria] + Succinate [cytosol] <=> Fumarate [cytosol] + Succinate [mitochondria]
   Genes: CRv4_Au5.s6.g12602.t1

81. protoheme transport (mitochondria)
   Protoheme [cytosol] <=> Protoheme [mitochondria]

82. Phosphate carrier, mitochondrial
   Phosphate [cytosol] <=> Phosphate [mitochondria]
   Genes: CRv4_Au5.s3.g10596.t1

83. Pi:Na+ symporter, mitochondrial
   Sodium [cytosol] + Phosphate [cytosol] <=> Sodium [mitochondria] + Phosphate [mitochondria]
   Genes: CRv4_Au5.s1.g2299.t1 or CRv4_Au5.s12.g2868.t1 or CRv4_Au5.s12.g2906.t1 or CRv4_Au5.s2.g9693.t1 or CRv4_Au5.s2.g9695.t1 or CRv4_Au5.s26.g9996.t1 or CRv4_Au5.s26.g9997.t1

84. phosphate transport, mitochondrial
   H+ [cytosol] + Phosphate [cytosol] <=> H+ [mitochondria] + Phosphate [mitochondria]
   Genes: CRv4_Au5.s16.g6787.t1 or CRv4_Au5.s16.g6789.t1 or CRv4_Au5.s2.g8307.t1 or CRv4_Au5.s2.g9694.t1

85. palmitoyl-CoA transport (mitochondria)
   Palmitoyl-CoA (n-C16:0CoA) [mitochondria] <=> Palmitoyl-CoA (n-C16:0CoA) [cytosol]

86. pantothentate transport, mitochondria
   (R)-Pantothenate [cytosol] <=> (R)-Pantothenate [mitochondria]

87. propanoate transport, mitochondria
   Propionate (n-C3:0) [cytosol] <=> Propionate (n-C3:0) [mitochondria]

88. propanoyl-CoA transport, mitochondria
   Propanoyl-CoA [cytosol] <=> Propanoyl-CoA [mitochondria]

89. Proline/Na+ symporter, mitochondrial
   Sodium [cytosol] + L-Proline [cytosol] <=> Sodium [mitochondria] + L-Proline [mitochondria]
   Genes: CRv4_Au5.s2.g9042.t1 or CRv4_Au5.s6.g12862.t1

90. Proline/H+ symporter, mitochondrial
   H+ [cytosol] + L-Proline [cytosol] <=> H+ [mitochondria] + L-Proline [mitochondria]
   Genes: CRv4_Au5.s2.g9042.t1 or CRv4_Au5.s6.g12862.t1

91. putrecine:proton symporter (irreversible), mitochondria
   H+ [cytosol] + Putrescine [cytosol] => H+ [mitochondria] + Putrescine [mitochondria]
   Genes: CRv4_Au5.s6.g13244.t1

92. pyruvate transport by free diffusion, mitochondrial
   Pyruvate [cytosol] <=> Pyruvate [mitochondria]

93. Selenite transport via diffusion, mitochondria
   Selenite [cytosol] <=> Selenite [mitochondria]

94. Neutral amino acid transporter (ser-L), mitochondrial
   Sodium [cytosol] + L-Serine [cytosol] <=> Sodium [mitochondria] + L-Serine [mitochondria]
   Genes: CRv4_Au5.s2.g9042.t1

95. Amino acid transporter (ser-L), mitochondrial
   H+ [cytosol] + L-Serine [cytosol] <=> H+ [mitochondria] + L-Serine [mitochondria]
   Genes: CRv4_Au5.s1.g1788.t1 or CRv4_Au5.s7.g14019.t1

96. Sulfate:Na+ symporter, mitochondrial
   Sodium [cytosol] + Sulfate [cytosol] <=> Sodium [mitochondria] + Sulfate [mitochondria]
   Genes: CRv4_Au5.s10.g542.t1 or CRv4_Au5.s10.g542.t2 or CRv4_Au5.s12.g3125.t1

97. spermidine:proton symporter (irreversible), mitochondria
   H+ [cytosol] + Spermidine [cytosol] => H+ [mitochondria] + Spermidine [mitochondria]
   Genes: CRv4_Au5.s6.g13244.t1

98. spermidine:proton antiporter (reversible), mitochondria
   H+ [mitochondria] + Spermidine [cytosol] <=> H+ [cytosol] + Spermidine [mitochondria]
   Genes: CRv4_Au5.s11.g2503.t1

99. Tetrahydrofolate uptake carrier, mitochondria
   H+ [cytosol] + 5,6,7,8-Tetrahydrofolate [cytosol] <=> H+ [mitochondria] + 5,6,7,8-Tetrahydrofolate [mitochondria]
   Genes: CRv4_Au5.s1.g1126.t1

100. Neutral amino acid transporter (thr-L), mitochondrial
   Sodium [cytosol] + L-Threonine [cytosol] <=> Sodium [mitochondria] + L-Threonine [mitochondria]
   Genes: CRv4_Au5.s2.g9042.t1

101. Amino acid transporter (thr-L), mitochondrial
   H+ [cytosol] + L-Threonine [cytosol] <=> H+ [mitochondria] + L-Threonine [mitochondria]
   Genes: CRv4_Au5.s1.g1788.t1 or CRv4_Au5.s7.g14019.t1

102. Thiosulfate porter, mitochondria, EC 3.6.3.25
   ATP [cytosol] + H2O [cytosol] + Thiosulfate [cytosol] => ADP [cytosol] + H+ [cytosol] + Phosphate [cytosol] + Thiosulfate [mitochondria]
   Genes: (CRv4_Au5.s6.g12536.t1 and CRv4_Au5.s7.g14404.t1) or (CRv4_Au5.s6.g12536.t1 and CRv4_Au5.s14.g5398.t1) or (CRv4_Au5.s6.g12536.t1 and CRv4_Au5.s6.g12873.t1)

103. Tyrosine permease, mitochondrial
   H+ [cytosol] + L-Tyrosine [cytosol] <=> H+ [mitochondria] + L-Tyrosine [mitochondria]
   Genes: CRv4_Au5.s13.g4507.t1

104. udp intracellular transport, mitochondria
   UDP [cytosol] <=> UDP [mitochondria]

105. Urate permease, mitochondrial
   H+ [cytosol] + Urate [cytosol] <=> H+ [mitochondria] + Urate [mitochondria]
   Genes: CRv4_Au5.s10.g312.t1 or CRv4_Au5.s10.g313.t1 or CRv4_Au5.s10.g494.t1 or CRv4_Au5.s10.g498.t2

106. Urea active transporter, mitochondrial
   Sodium [cytosol] + Urea [cytosol] <=> Sodium [mitochondria] + Urea [mitochondria]
   Genes: CRv4_Au5.s17.g7115.t1 or CRv4_Au5.s8.g14669.t1 or CRv4_Au5.s8.g14670.t1

107. utp transport, mitochondria
   UTP [cytosol] <=> UTP [mitochondria]

108. Amino acid transporter (val-L), mitochondrial
   H+ [cytosol] + L-Valine [cytosol] <=> H+ [mitochondria] + L-Valine [mitochondria]
   Genes: CRv4_Au5.s1.g1788.t1 or CRv4_Au5.s7.g14019.t1

109. arginine transport, mitochondria
   L-Arginine [cytosol] <=> L-Arginine [mitochondria]

110. mitochondrial basic amino acid transporter, orn for arg-L
   L-Arginine [mitochondria] + L-Ornithine [cytosol] <=> L-Arginine [cytosol] + L-Ornithine [mitochondria]
   Genes: CRv4_Au5.s20.g8200.t1

111. Glutamate:gamma-aminobutyrate antiporter, mitochondrial irreversible
   4-Aminobutanoate [cytosol] + L-Glutamate [mitochondria] => 4-Aminobutanoate [mitochondria] + L-Glutamate [cytosol]
   Genes: CRv4_Au5.s6.g13244.t1

112. Glutamate:Na+ symporter, mitochondrial
   L-Glutamate [cytosol] + Sodium [cytosol] <=> L-Glutamate [mitochondria] + Sodium [mitochondria]
   Genes: CRv4_Au5.s10.g767.t1

113. Amino acid transporter (glu-L), mitochondrial
   L-Glutamate [cytosol] + H+ [cytosol] <=> L-Glutamate [mitochondria] + H+ [mitochondria]
   Genes: CRv4_Au5.s6.g12686.t1